Ortholog: signal peptide peptidase-like 2A
KEGG ortholog K09596
Symbol: SPPL2A
EC: 3.4.23.-

Genes in model organisms
  Homo sapiens (human): SPPL2A
  Mus musculus (house mouse): Sppl2a
  Rattus norvegicus (rat): Sppl2a
